Ortholog: Rab9 effector protein with kelch motifs
KEGG ortholog K20285
Symbol: RABEPK

Functional classification:
* KEGG Orthology (KO) > Brite Hierarchies > Protein families: genetic information processing > Membrane trafficking
* Membrane trafficking > Endosome - Golgi transport > Rab GTPases and associated proteins > Rab associated proteins

Genes in model organisms:
* Homo sapiens (human): RABEPK
* Mus musculus (house mouse): Rabepk
* Rattus norvegicus (rat): Rabepk
* Danio rerio (zebrafish): rabepk
* Oryza sativa japonica (Japanese rice): 4325780

References:
* Diaz E et al. A novel Rab9 effector required for endosome-to-TGN transport. J Cell Biol 138:283-90 (1997) PMID:9230071
